SELENOV (Homo sapiens): relations recorded in Comparative Toxicogenomics Database

SELENOV is affected by Resveratrol [PMID 23557933]; benzo[a]pyrene [PMID 27901495]; valproic acid [PMID 23527032].